EC 6.3.2.40: cyclopeptine synthase

Class: Ligases (EC 6.-.-.-) > Forming carbon-nitrogen bonds (EC 6.3.-.-) > Acid--amino-acid ligases (peptide synthases) (EC 6.3.2.-)
Reaction catalysed:
- anthranilate + L-phenylalanine + S-adenosyl-L-methionine + 2 ATP = cyclopeptine + 2 AMP + S-adenosyl-L-homocysteine + 2 diphosphate + 2 H(+)
Rhea reactions: anthranilate + L-phenylalanine + S-adenosyl-L-methionine + 2 ATP = cyclopeptine + 2 AMP + S-adenosyl-L-homocysteine + 2 diphosphate + 2 H(+) (RHEA:35091)
Comments:
- Cyclopeptine synthase is the key enzyme of benzodiazepine alkaloid biosynthesis in the fungus Penicillium cyclopium.
- The enzyme is a non-ribosomal peptide synthase.
- Formerly EC 2.7.7.54 and EC 2.7.7.55.
Pathways recorded on its proteins:
- Secondary metabolite biosynthesis (2)
- Alkaloid biosynthesis (2)
- Mycotoxin biosynthesis (2)

Swiss-Prot proteins (2 in 2 organisms):
- Aspergillus nidulans (strain FGSC A4 / ATCC 38163 / CBS 112.46 / NRRL 194 / M139) (Emericella nidulans): asqK (Q5AR54)
- Penicillium thymicola: penN (A0A1B2CTC5)
